Hydrogen sulfide biosynthesis in Shewanella sp. (strain MR-4)

Class: Sulfur metabolism

Sub-pathway: sulfite from sulfate
Step 1 of 3: Sulfate adenylyltransferase subunit 2, gene cysD (Shewmr4_3072), UniProt Q0HFM4, EC 2.7.7.4
  sulfate + ATP + H(+) = adenosine 5'-phosphosulfate + diphosphate [RHEA:18133]
  Function: With CysN forms the ATP sulfurylase (ATPS) that catalyzes the adenylation of sulfate producing adenosine 5'-phosphosulfate (APS) and diphosphate, the first enzymatic step in sulfur assimilation pathway. APS synthesis involves the formation of a high-energy phosphoric-sulfuric acid anhydride bond driven by GTP hydrolysis by CysN coupled to ATP hydrolysis by CysD.
  Evidence for the pathway: by sequence model
Step 2 of 3: Adenylyl-sulfate kinase, gene cysC (Shewmr4_3069), UniProt Q0HFM7, EC 2.7.1.25
  adenosine 5'-phosphosulfate + ATP = 3'-phosphoadenylyl sulfate + ADP + H(+) [RHEA:24152]
  Function: Catalyzes the synthesis of activated sulfate.
  Evidence for the pathway: by sequence model

Sub-pathway: hydrogen sulfide from sulfite (NADPH route)
Step 1 of 1: Sulfite reductase [NADPH] hemoprotein beta-component, gene cysI (Shewmr4_3079), UniProt Q0HFL7, EC 1.8.1.2
  hydrogen sulfide + 3 NADP(+) + 3 H2O = sulfite + 3 NADPH + 4 H(+) [RHEA:13801]
  Cofactors: siroheme, [4Fe-4S] cluster
  Function: Component of the sulfite reductase complex that catalyzes the 6-electron reduction of sulfite to sulfide. This is one of several activities required for the biosynthesis of L-cysteine from sulfate.
  Evidence for the pathway: by sequence model
Step 1 of 1: Sulfite reductase [NADPH] flavoprotein alpha-component, gene cysJ (Shewmr4_3080), UniProt Q0HFL6, EC 1.8.1.2
  hydrogen sulfide + 3 NADP(+) + 3 H2O = sulfite + 3 NADPH + 4 H(+) [RHEA:13801]
  Cofactors: FAD, FMN
  Function: Component of the sulfite reductase complex that catalyzes the 6-electron reduction of sulfite to sulfide. This is one of several activities required for the biosynthesis of L-cysteine from sulfate. The flavoprotein component catalyzes the electron flow from NADPH -> FAD -> FMN to the hemoprotein component.
  Evidence for the pathway: by sequence model
